Pathway: L-valine biosynthesis
Organism: Salmonella enteritidis PT4 (strain P125109)

Class: Amino-acid biosynthesis

Sub-pathway: L-valine from pyruvate
Step 2 of 4: Ketol-acid reductoisomerase (NADP(+)), gene ilvC (SEN3715), UniProt B5QVG7, EC 1.1.1.86
  (2R)-2,3-dihydroxy-3-methylbutanoate + NADP(+) = (2S)-2-acetolactate + NADPH + H(+) [RHEA:22068]
  (2R,3R)-2,3-dihydroxy-3-methylpentanoate + NADP(+) = (S)-2-ethyl-2-hydroxy-3-oxobutanoate + NADPH + H(+) [RHEA:13493]
  Cofactors: Mg(2+)
  Function: Involved in the biosynthesis of branched-chain amino acids (BCAA). Catalyzes an alkyl-migration followed by a ketol-acid reduction of (S)-2-acetolactate (S2AL) to yield (R)-2,3-dihydroxy-isovalerate. In the isomerase reaction, S2AL is rearranged via a Mg-dependent methyl migration to produce 3-hydroxy-3-methyl-2-ketobutyrate (HMKB). In the reductase reaction, this 2-ketoacid undergoes a metal-dependent reduction by NADPH to yield (R)-2,3-dihydroxy-isovalerate.
  Evidence for the pathway: by sequence model
Step 3 of 4: Dihydroxy-acid dehydratase, gene ilvD (SEN3710), UniProt B5QVG2, EC 4.2.1.9
  (2R)-2,3-dihydroxy-3-methylbutanoate => 3-methyl-2-oxobutanoate + H2O [RHEA:24809]
  (2R,3R)-2,3-dihydroxy-3-methylpentanoate => (S)-3-methyl-2-oxopentanoate + H2O [RHEA:27694]
  Cofactors: [2Fe-2S] cluster, Mg(2+)
  Evidence for the pathway: by sequence model
